21-Deoxycortisol (cpd03271) in ModelSEED biochemistry

formula C21H30O4, charge 0, mass 346.0; SMILES CC(=O)[C@@]1(O)CC[C@H]2[C@@H]3CC=C4CC(=O)CC[C@]4(C)[C@H]3[C@@H](O)C[C@@]21C; InChIKey KTPNTAOLZMSACI-UJPCIWJBSA-N

Synonyms: 11beta,17alpha-Dihydroxyprogesterone; 4-Pregnene-11beta,17alpha-diol-3,20-dione

KEGG C05497

Formed in:
- NADPH + O2 + H+ + 17alpha-Hydroxyprogesterone => H2O + NADP + 21-Deoxycortisol (rxn02387, EC 1.14.15.4)
- O2 + 2 H+ + 17alpha-Hydroxyprogesterone + Reducedferredoxin <=> H2O + 21-Deoxycortisol + Oxidizedferredoxin (rxn11982, EC 1.14.15.4)
Consumed in:
- O2 + 21-Deoxycortisol + AH2 <=> H2O + Cortisol + A (rxn06261, EC 1.14.99.10)
- H2O + 21-Deoxycortisol + A <=> O2 + 11beta-Hydroxyprogesterone + AH2 (rxn06797, EC 1.14.99.9)